MNXR202264: reaction in the MetaNetX namespace

Reaction: D-tryptophan [side 1] + 2 Na(+) [side 1] + chloride [side 1] = D-tryptophan [side 2] + 2 Na(+) [side 2] + chloride [side 2]
Mass and charge balanced. Transport between compartments.

The same reaction in each source database:
- Rhea 75327: D-tryptophan(out) + chloride(out) + 2 Na(+)(out) = D-tryptophan(in) + chloride(in) + 2 Na(+)(in)
